UMP biosynthesis via de novo pathway in Stenotrophomonas maltophilia (strain R551-3)

Class: Pyrimidine metabolism

Sub-pathway: (S)-dihydroorotate from bicarbonate
Step 2 of 3: Aspartate carbamoyltransferase catalytic subunit, gene pyrB (Smal_0942), UniProt B4SMH0, EC 2.1.3.2
  carbamoyl phosphate + L-aspartate = N-carbamoyl-L-aspartate + phosphate + H(+) [RHEA:20013]
  Evidence for the pathway: by sequence model

Sub-pathway: orotate from (S)-dihydroorotate (quinone route)
Step 1 of 1: Dihydroorotate dehydrogenase (quinone), gene pyrD (Smal_1724), UniProt B4STK4, EC 1.3.5.2
  (S)-dihydroorotate + a quinone = orotate + a quinol [RHEA:30187]
  Cofactors: FMN
  Location: Cell membrane; Peripheral membrane protein
  Function: Catalyzes the conversion of dihydroorotate to orotate with quinone as electron acceptor.
  Evidence for the pathway: by sequence model

Sub-pathway: UMP from orotate
Step 1 of 2: Orotate phosphoribosyltransferase, gene pyrE (Smal_0294), UniProt B4STF6, EC 2.4.2.10
  orotidine 5'-phosphate + diphosphate = orotate + 5-phospho-alpha-D-ribose 1-diphosphate [RHEA:10380]
  Cofactors: Mg(2+)
  Function: Catalyzes the transfer of a ribosyl phosphate group from 5-phosphoribose 1-diphosphate to orotate, leading to the formation of orotidine monophosphate (OMP).
  Evidence for the pathway: by sequence model
Step 2 of 2: Orotidine 5'-phosphate decarboxylase, gene pyrF (Smal_0054), UniProt B4SRN9, EC 4.1.1.23
  orotidine 5'-phosphate + H(+) = UMP + CO2 [RHEA:11596]
  Function: Catalyzes the decarboxylation of orotidine 5'-monophosphate (OMP) to uridine 5'-monophosphate (UMP).
  Evidence for the pathway: by sequence model
